ACSS1 (Homo sapiens): relations recorded in HumanCyc
The pairs below are inferred automatically from reactions and complexes. Any citations are for those, not for the pair itself.

ACSS1 catalyses a step that follows the step catalysed by AANAT [PMID 10722724, 13084583]; ABHD5; ACAA1; ACAT1 [PMID 676035, 4326157, 11150295, 16788062, 17371050, 17762044 and 2 more]; ACAT2 [PMID 15733928]; ACHE; ACOT1 [PMID 16940157]; ACOT12; ACOT2 [PMID 4326157, 9153233, 10092594, 10578051, 10817395, 10944470 and 13 more]; ACOT4 [PMID 16940157]; ACOT7 [PMID 4326157, 9153233, 10092594, 10578051, 10817395, 10944470 and 6 more]; ACOT8; ACOT9 [PMID 16788062, 16940157, 17762044, 20470824, 22465940, 22586271 and 2 more]; AGPAT1 [PMID 838734]; AGPAT2; AGPAT3; AGPAT4; AGPAT5; ALAS1 [PMID 1939222, 2095458, 2263504, 4326157, 11150295, 16121195 and 2 more]; ALAS2 [PMID 1939222, 2095458, 2263504, 4326157, 11150295, 16121195 and 2 more]; AMDHD2; ASPG [PMID 28542249]; AWAT1; AWAT2; BAAT.
ACSS1 catalyses a step that follows the step catalysed by BCHE; CERS1 [PMID 9872981]; CERS2 [PMID 18165233, 20110363]; CERS3 [PMID 22038835]; CERS4 [PMID 12912983]; CERS5 [PMID 16100120]; CERS6 [PMID 15823095, 25295788]; CHAT; CLYBL [PMID 24334609]; COASY [PMID 11923312]; CPT1A [PMID 29425493]; CPT1B [PMID 9344464]; CPT1C; CPT2 [PMID 1528846, 4326157, 11150295]; CRAT [PMID 3759988, 4326157, 11150295, 11257506, 12526798]; CROT [PMID 10486279]; CYP17A1 [PMID 4326157, 7578007, 10049998, 11150295, 17386955]; DGAT1; DGAT2; DLAT [PMID 2198287]; ELOVL1 [PMID 23689133]; ELOVL2 [PMID 12371743]; ELOVL4 [PMID 18329855]; ELOVL5 [PMID 10970790]; ELOVL6 [PMID 11567032].
ACSS1 catalyses a step that follows the step catalysed by ELOVL7 [PMID 21959040]; ESD [PMID 4140137, 4190298, 4436331, 8460164]; FAR1 [PMID 15220348]; FAR2; FASN [PMID 7567999]; GCAT [PMID 2263504, 4326157, 10712613, 11150295]; GLYAT [PMID 657530, 931988, 3705620, 3707752, 4326157, 7802672 and 6 more]; GLYATL1 [PMID 931988, 3705620, 7802672, 16788062, 17762044]; GLYATL2 [PMID 931988, 3705620, 7802672, 16788062, 17762044]; GNPAT [PMID 9536089]; GNPNAT1; GPAM; GPAT2; GPAT3; GPAT4; HGSNAT; HIBCH [PMID 8824301, 13457352, 16788062, 17762044]; HMGCR [PMID 10698924]; HMGCS1 [PMID 7913309]; HMGCS2 [PMID 4326157, 7893153, 11150295, 11479731, 16788062, 17762044]; KAT2A [PMID 29211711]; LCLAT1; LPCAT1; LPCAT2; LPCAT3.
ACSS1 catalyses a step that follows the step catalysed by LPCAT4; LRAT; MBOAT1; MBOAT2; MBOAT7; MOGAT1; MOGAT2; MOGAT3; NAA20 [PMID 18570629]; NAA25 [PMID 18570629]; NAGS [PMID 4326157, 7126172, 8898873, 11150295, 12459178, 12594532 and 3 more]; NAT1; NAT2; NAT8; NMT1; NMT2; PAFAH1B1; PAFAH1B2; PAFAH1B3; PAFAH2; PIGL; PLA2G7; PON1; PON2; SAT1 [PMID 7873553].
ACSS1 catalyses a step that follows the step catalysed by SAT2; SIAE; SLC16A1; SLC16A7; SLC16A8; SOAT1 [PMID 9020103, 9857049]; SOAT2 [PMID 9756920]; SPTLC1 [PMID 9363775]; SPTLC2 [PMID 9363775]; SPTLC3 [PMID 9363775]; SPTSSA [PMID 9363775].
ACSS1 catalyses a step that precedes the step catalysed by AANAT [PMID 10722724, 13084583]; ACAA1 [PMID 3597357, 4062874, 10502673, 11150295]; ACACA [PMID 20952656]; ACACB [PMID 4326157, 10677481, 11150295, 20952656]; ACAT1 [PMID 676035, 4326157, 11150295, 16788062, 17371050, 17762044 and 2 more]; ACAT2 [PMID 15733928]; AK1; AK2 [PMID 195572, 4326157, 8843353, 9434148, 11150295, 11485571]; AK3 [PMID 218813, 4326157, 11150295, 11485571, 16788062, 17762044]; AK4; AK5 [PMID 7061426, 7150652, 8717435, 10215863, 16906315]; AK7; AK8; AMPD1; AMPD2 [PMID 7646062, 15646034]; AMPD3; CHAT; CLYBL [PMID 24334609]; CRAT [PMID 3759988, 4326157, 11150295, 11257506, 12526798]; DLAT [PMID 2198287]; GCAT [PMID 4326157, 10712613, 11150295]; GNPNAT1; HGSNAT; HMGCS1 [PMID 7913309]; HMGCS2 [PMID 4326157, 7893153, 11150295, 11479731, 16788062, 17762044].
ACSS1 catalyses a step that precedes the step catalysed by LPCAT1; LPCAT2; LRAT; NAA20 [PMID 18570629]; NAA25 [PMID 18570629]; NAGS [PMID 1286669, 2211729, 4326157, 7126172, 8898873, 11150295 and 5 more]; NAT1; NAT2; NAT8; NT5C1A [PMID 8967393, 11133996]; NT5C1B; NT5C2; NT5C3A; NT5E; SAT1 [PMID 7873553]; SAT2; SLC33A1.